Reaction: (5Z,8Z,11Z,14Z)-eicosatetraenoyl-CoA (MNXM1104493) + malonyl-CoA (MNXM1106093) + 5 H(+) (MNXM1) + O2 (MNXM735438) + 4 NADPH (MNXM738702) = (7Z,10Z,13Z,16Z)-docosatetraenoyl-CoA (MNXM1104760) + CO2 (MNXM13) + 4 NADP(+) (MNXM5) + CoA (MNXM727276) + 3 H2O (WATER)
Mass and charge balanced.

The same reaction in each source database:
- BiGG: CO2 CO2 + Coenzyme A + 3 H2O H2O + 4 Nicotinamide adenine dinucleotide phosphate + Adrenyl coenzyme A = 5 H+ + Malonyl CoA C24H33N7O19P3S + 4 Nicotinamide adenine dinucleotide phosphate - reduced + O2 O2 + C20:4-CoA
- VMH: O2 + 5 h + 4 Nicotinamide adenine dinucleotide phosphate - reduced + arachidonoyl-CoA(4-) + Malonyl-CoA => 3 Water + 4 Nicotinamide adenine dinucleotide phosphate + Carbon dioxide + Coenzyme A + adrenyl coenzyme A

Names: Fatty-acyl-CoA elongation (n-C20:4CoA)

Source identifiers: BiGG FAEL204, VMH FAEL204
MetaNetX MNXR99222
